Pathway figure: Notch signaling pathway
Paper: Molecular Mechanisms in Tumorigenesis of Hepatocellular Carcinoma and in Target Treatments—An Overview. Raluca-Margit Szilveszter, et al. Biomolecules. 2024 Jun;14(6). PMC11201617, F6
Candidate Homo sapiens genes, from OCR of the figure and alias matching: DLK1, DLK2, EGFL7, DNER, HES1, SOX9, CCND1

Caption: Notch signaling pathway. Upon the binding of canonical ligands to the receptor, proteolytic cleavage is triggered by the γ—secretase complex (comprising presenilin, nicastrin, APH1, and PEN2 proteins) within the receptor’s intracellular domain (NICD). This process exposes nuclear localization sequences, enabling the NICD to translocate to the nucleus. Upon coupling with proteins from the CSL (CBF1/RBPJ—kappa/Su (H)/Lag1) family, NICD acts as a transcriptional coactivator for genes belonging to the hairy and enhancer of split 1 (HES1), HES1—related (HESR1), SOX9, P21, C—Myc, and cyclin D1 families, which are involved in cellular differentiation, proliferation, and apoptosis processes. DLK1—delta-like non-canonical Notch ligand 1; DLK2—delta-like non—canonical Notch ligand 2/EGFL9—EGF-like domain-containing protein 9; EGFL7—EGF—like domain-containing protein 7; DNER—delta/Notch-like epidermal growth factor (EGF)—related receptor; NICD—Notch intracellular domain; PEN2—presenilin 2; APH—anterior pharynx—defective; Lag1—longevity assurance gene 1; CBF1/RBPJ—kappa—C—repeat/DRE binding factor 1/recombination signal binding protein for immunoglobulin kappa J region
